Automatic matches of the figure's words to Homo sapiens gene names (unchecked): CCND2, TUBA3D, TUBB, RHOA, TUBB3, TUBB4A, ROCK2, TUBA3E, CCND3, CDKN1B, ROCK1, TUBA1B, TUBAL3, CCND1, TUBG2, TUBB4B, TUBA1A, TUBA4A, TUBB1, TUBA3C, TUBG1, TUBB2A, TUBA8, TUBA1C, TUBB6, TUBD1, TUBB2B, TUBE1

Caption: Signaling schematic depicting our hypothesis of how 2-methoxyestradiol (2-ME) regulates human aortic smooth muscle cells (HASMC) cell-cycle proliferation. Extracellular mitogens activate classical signal transduction pathways that ultimately phosphorylate (and thus activate) ERK1/2 and Akt. ERK1/2 is well known to increase expression of cyclin D (G1 phase cyclin). Phosphorylated Akt activates a signal transduction pathway that stabilizes Skp2, which is the F-box protein of SCFSkp2 ubiquitin ligase that polyubiquitinates p27Kip1 and thus accelerates the degradation of p27Kip1. Removal of p27Kip1 deinhibits cyclin D activity. Cyclin D activates cyclin-dependent kinase-4 and -6 to hyperphosphorylate retinoblastoma protein (Rb), thus releasing the transcription factor E2F and allowing increased expression of downstream cyclins, resulting in the progression of the cell cycle toward mitosis. Mitosis requires the organization of tubulin to construct the mitotic spindle and achieve proper orientation of chromosomes during metaphase and their separation during anaphase. Our previous studies show that 2-ME inhibits mitogen-induced phosphorylation of both ERK1/2 and Akt and, in addition, inhibits tubulin organization (which blocks mitosis). In the current study, we propose yet a third site of action, i.e., inhibition of the RhoA/ROCK pathway, which is required for contractile ring function leading to cytokinesis. Taken together with our past results, the present study indicates that 2-ME blocks cell proliferation by interfering with mitogenesis, mitosis, and cytokinesis.
Paper: 2-Methoxyestradiol blocks the RhoA/ROCK1 pathway in human aortic smooth muscle cells. Lisa Rigassi, et al. Am J Physiol Endocrinol Metab. 2015 Dec 15;309(12):E995-E1007. PMC4816197, F1
Pathway figure: Signaling schematic depicting our hypothesis of how 2-methoxyestradiol (2-ME) regulates human aortic smooth muscle cells (HASMC) cell-cycle proliferation
